Proposed mechanism
α-Synuclein impairs ferritinophagy in the retinal pigment epithelium: Implications for retinal iron dyshomeostasis in Parkinson’s disease. Shounak Baksi, et al. Sci Rep. 2017;7:12843. PMC5634503, F7

Proposed mechanism. Left panel, wild type RPE cells (light blue): Iron is taken up from the basolateral domain of RPE cells by the classical Tf/TfR pathway, and excess is stored in ferritin. In addition, RPE cells accumulate iron from phagocytosed photoreceptor outer segments that is stored in ferritin. The release of iron from ferritin requires its degradation, a process mediated by NCOA4 that chaperones it to the phagophore that eventually matures into an autophagosome. Autophagosomes fuse with lysosomes, where hydrolases degrade ferritin and release the stored iron. These hydrolases are trafficked to lysosomes from the Golgi with the help of adaptor protein Rab1a. α-Syn is known to interact with Rab1a and inhibit its function, thereby disrupting the trafficking of lysosomal hydrolases. Right panel, α-syn overexpressing RPE cells (dark blue): Over-expression of α-syn sequesters Rab1a, resulting in impaired lysosomal activity and accumulation of iron-rich ferritin in lysosomes. Since α-syn is degraded by the same pathway, inhibition of lysosomal function by α-syn combined with upregulation of ferritin due to iron overloading results in the release of ferritin and α-syn containing exosomes to the extracellular milieu, probably from the AP domain of RPE cells. Abbreviations: AP: apical, BL: basolateral, TJ: tight junction, BM: Bruch’s membrane, Tf: transferrin, TfR: transferrin receptor, NCOA4: nuclear receptor coactivator 4, POS: photoreceptor outer segment.

Text mining of the figure suggests these Homo sapiens genes: RPE, TF, NCOA4, RAB1A
Text mining of the figure suggests these Mus musculus genes: Rpe, Ncoa4, Rab1a, ap
